Tolazoline
Rattus norvegicus, Comparative Toxicogenomics Database, MeSH D014043

Effects on cell and tissue processes:
- Tolazoline results in increased vasoconstriction, in Leg, Blood Vessels (PMID 94629)
